A KEGG ortholog group

Functional classification:
- KEGG Orthology (KO) > Brite Hierarchies > Protein families: signaling and cellular processes > Antimicrobial resistance genes
- Enzymes > 2. Transferases > 2.3  Acyltransferases > 2.3.1  Transferring groups other than aminoacyl groups > 2.3.1.82  aminoglycoside 6'-N-acetyltransferase
- Antimicrobial resistance genes > Gene variants > Aminoglycoside resistance genes > N-Acetyltransferases
- Antimicrobial resistance: KEGG signatures [br01600.html] > Signature KOs for antimicrobial resistance

Name of this ortholog: aminoglycoside 6'-N-acetyltransferase I
KEGG ortholog K18816
Symbol: aac6-I, aacA7
EC: 2.3.1.82

Cross-references:
- COG: COG0456
- GO: 0047663

References:
- Shaw KJ et al. Characterization of the chromosomal aac(6')-Ic gene from Serratia marcescens. Antimicrob Agents Chemother 36:1447-55 (1992) PMID:1354954
- Bunny KL et al. New mobile gene cassettes containing an aminoglycoside resistance gene, aacA7, and a chloramphenicol resistance gene, catB3, in an integron in pBWH301. Antimicrob Agents Chemother 39:686-93 (1995) PMID:7793874
